One subsystem of Kluyveromyces_marxianus-GEM, a genome-scale metabolic model of Kluyveromyces marxianus: 1 reaction and 1 gene.

- acetyl-CoA + ATP + bicarbonate => ADP + H+ + malonyl-CoA + phosphate in the cytoplasm. Acetyl-CoA:carbon-dioxide ligase (ADP-forming) (EC 6.4.1.2), encoded by ACC1. KEGG R00742.

Subsystem: Tetracycline biosynthesis